Asbestos, Crocidolite (part 1 of 3)
Homo sapiens, Comparative Toxicogenomics Database, MeSH D017638

Asbestos, Crocidolite results in increased expression of mRNA:
- ABHD2, ABL2, ADM, ADRB2, AFF4, AFG2B, AHR, ALS2, ANKRD10, ANKRD12, AREG, ARID5B, ARL5B, ATF3, ATOSA, ATP8B1, B3GNT5, BABAM2, BACH1, BCAN, BCAR3, BCL10, BCL6, BDNF, BEX2, BHLHE40, BICD1, BIRC3, BTG1, BTG2, C11orf68, C3orf52, C6orf141, CCDC50, CCDC68, CCL20, CCN1, CCN2, CCNL1, CD55, CDCP1, CDKN2AIP, CERT1, CHD2, CHIC2, CITED2, CLDN1, CLK1, COL4A6, COQ10B, COTL1, COXFA4L3, CPEB2, CPEB4, CREBRF, CSGALNACT2, CSRNP1, CWC22, CXADR, CXCL1, CXCL2, CXCL3, CXCL5, CYLD, DAAM1, DAW1, DDIT3, DDX10, DHRS2, DLX2, DNAAF5, DNAJB9, DNAJC12, DNMBP, DOCK4, DUSP1, DUSP10, DUSP5, EBF1, EEA1, EGR1, EGR2, EGR4, ELF1, ELL2, EMP1, EPAS1, EPC1, EPHA2, EREG, ESF1, ETNK1, ETS1, FA2H, FAM241A, FAM24B, FGF2, FIGN, FJX1, FLCN, FNIP1, FOS, FOSB, FOSL2, FOXD1, FRMD6, FST, GADD45B, GATA6, GDF15, GEM, GIGYF2, GNAI1, GNPDA1, GPCPD1, H1-0, H1-2, H2AC18, H2AC6, H2BC21, H4C14, H4C8, HAPSTR1, HAS2, HBEGF, HCFC2, HELQ, HERC4, HERPUD1, HIVEP1, HIVEP2, HMGA2, HMOX1, HRH1, HSPA1A, HSPA1B, HSPA6, HSPB8, IER2, IER3, IFRD1, IKZF5, IL11, IL24, INF2, ING1, INTS6, IRAK2, IRS2, JMJD1C (PMID 18687144)
- JUN, JUNB, KCNJ2, KDELR2, KDM5B, KDM6A, KDM6B, KLF10, KLF4, KLF6, KLHL24, LARP1B, LATS2, LIG4, LIMA1, LRRC8C, LURAP1L, LY6K, LYST, MAFF, MAP2K3, MARCHF4, MCL1, MCTP1, MIR22HG, MITF, MKLN1, MOSPD1, MXD1, MYC, NABP1, NAV2, NAV3, NCEH1, NEAT1, NECAP2, NEDD4L, NEU1, NEXN, NFAT5, NFIL3, NFKBIA, NFKBIE, NHS, NHSL1, NKX3-1, NOCT, NPC1, NR1D1, NR1D2, NR4A1, NR4A2, NR4A3, NT5E, NUAK2, NUP58, OSER1, OSTM1, OXTR, PALM2AKAP2, PDE12, PDP1, PDRG1, PER1, PHC3, PHLDA1, PI4K2A, PIM3, PLAU, PLD6, PLGRKT, PLIN2, PLPP3, PMAIP1, PPM1D, PPP1R10, PPP1R15A, PPP1R3B, PPP4R3B, PRDM1, PSPC1, PTGS2, PTHLH, RASAL2, RASEF, RASSF1, RBBP6, RGS2, RIOK3, RIT1, RLF, RLIM, RMND5A, RND3, RNF103, RRAGC, RRAGD, RRN3, RSF1, RSRC2, RUNX2, SAMD4A, SAT1, SEC24A, SERTAD1, SETX, SGK1, SGMS2, SH2D5, SIK3, SIRT1, SKIL, SLC4A7, SMOX, SMURF2, SNAPC1, SNX5, SOCS2, SOCS3, SOD2, SPAG9, SPHK1, SPIRE1, SPRY2, SPRY4, SQSTM1, STARD13, STC1, STC2, STX1A, STX3, SUN1, SYDE2, SYNE1, TERF2IP, TFAP2C, TFPI, TFPI2, TIPARP, TLE4, TMEM156, TMEM158, TNFAIP3, TNFRSF10B, TNFRSF12A, TP53RK, TRIB1, TRIML2, TSC22D1, TSC22D2 (PMID 18687144)
- TUFT1, TXNRD1, UAP1L1, UGCG, UPF3B, USP36, UTP25, VCPKMT, VEGFC, VGF, VPS37B, WDR20, WHAMM, XRN1, YAP1, YRDC, YTHDC1, ZBTB10, ZBTB21, ZC3H12C, ZFC3H1, ZFP36, ZFY, ZMYM5, ZNF165, ZNF638, ZNF654, ZNF79 (PMID 18687144)
- ACAT1, ACOT7, ACOT9, ACYP1, ADPRS, ADRM1, AGAP3, AHSA1, AKR1B1, ARHGAP12, ASCC1, ATAD3A, ATP6V0B, B4GAT1, BUB3, C19orf33, CA9, CAPNS1, CCDC167, CCT8P1, CDV3, CNIH1, COPZ1, COX7A2L, CPVL, CYB5R3, CYCSP55, DBI, DCTPP1, DCUN1D5, DHPS, DHRS4, DMKN, ECPAS, EIF3L, EMG1, ETFA, FAM131A, FBXO22, FLOT1, FTH1P11, FTH1P3, GABPB1, GAMT, GCHFR, GDI2, GPI, GSTP1, GTF2IRD2B, GYPC, HACL2, HIGD1A, HIKESHI, HMGB2, HNRNPC, IFI27L1, IMPA2, IMPDH2, KIAA2013, LAMTOR4, LARS1, LSM10, MAD2L1, MARS1, METRNL, MGAT4B, MGMT, MKKS, MPLKIP, MRPL21, MRPL27, MRPL33, MRPL53, MRPL55, MRPS12, MT1A, MT1IP, MTHFD2, MYADM, NANS, NDUFA12, NDUFB8, NHERF1, NUDT14, OAT, PGLS, PHF5A, PIMREG, PLP2, POP7, PPP2R1A, PRELID1, PRPF8, PSMA6, PSMD6, PSMG2, PTGES, PTS, RAB32, RABAC1, RFC4, RFNG, RHOG, RNF114, RPL13A, RPL9, RPS11, RPS27L, RPSA, S100A13, S100A16, SAT2, SEM1, SHC1, SLC25A4, SLC25A6, SLC35A2, SNHG32, SNHG8, SNORD3A, SRGN, SRP68, SRSF3, SSNA1, ST13P4, STX10, SYPL1, TALDO1, TFDP1, TIPRL, TMA7, TMEM219, TOMM5, TOP1MT, TPRKB, TRAP1, TSEN34, TSNAX, TTC13, TUBB7P, TVP23B, UFC1, VTI1B, ZNF428 (PMID 29523930)
- APOBEC3B, ARL4C, ATP12A, BCL2A1, BLNK, BTN2A2, CACYBP, CASP1, CCDC85B, CCNB1, CDKN1C, CDYL, CEACAM1, CKS2, CLDN4, CLIC3, CRCT1, CRNN, CRYAB, CRYM, CXCL10, CYP1A1, CYP2C18, DAB2, DHRS9, DNAJA1, DNAJB1, DOCK9, DUSP4, DUSP8, EDN1, EGR3, ELF5, ENC1, ESPL1, ETV4, FASTKD5, GLS, H1-3, H2BC10, H2BC5, H2BC6, H2BC8, H2BC9, H3C10, HCAR3, HMGCS1, HS3ST1, HS3ST2, HSD11B1, HSD17B2, HSP90AA1, HSPH1, ICAM1, IFIT1, IL13RA2, IL33R, IL32, IL36G, IL36RN, IL6R, INPP4B, ISG20, IVL, JMJD6, KCNJ15, KLK10, KMO, KRT23, KRT33B, LDLR, LMO3, LPCAT1, LY6G6C, MAB21L4, MFAP5, NCF1C, NDRG2, NEDD9, NR3C2, OAS1, OASL, OGA, OTUB2, OVOL1, PLIN3, PNN, PNP, POU2F1, PPIF, PPP1R3D, PSG1, PSG3, PSG4, PSG6, PSG7, PTGER4, RBM25, RGS12, RND1, RNF39, S100A12, SAA4, SASH1, SEMA3A, SFPQ, SLC2A3, SLC39A2, SLC5A1, SLC6A6, SLCO4A1, SOX4, SOX9, SPINK1, ST3GAL6, SULT1B1, SULT2B1, TGM2, TGM3, TGM5, THEMIS2, TICAM1, TM4SF1, TMEM40, TMPRSS11D, TMPRSS11E, TNFAIP2, TRAF3IP3, TUBB2A, VGLL1, VWA5A, XDH, ZBED2, ZFYVE26, ZNF365, ZNF586, ZNF710 (PMID 25351596)
- ADAMTS5, ANPEP, CDH13, CP, CSF3, CXCL6, DCN, EHF, GFPT2, IFNA10, IGF2, IL19, IL1A, IL1RN, IL7R, INHBA, KYNU, MMP1, MMP3, NFATC2, PAPPA, PI3, STEAP4, TNFAIP6, TSLP (PMID 24160326)
- ATF4, C11orf96, CD14, IL33, IL4R, MAPK8, MAPKAPK2, NFKB1, NFKB2, PIK3CD, PTX3, RELA, RHCG, TNFAIP8, TNFRSF11B, TRAF1, VEGFA (PMID 25757056)
- BCL2L2, CASP8, CCL2, IL1B, ITGB2, LAMA4, NCOR1, PLCG2, PPARG, SPI1, SRC, TLR2, TREM1 (PMID 23634900)
- MIR130B, MIR134, MIR15B, MIR215, MIR23A, MIR27A, MIR422A, MIR758 (PMID 32311379)
- BMP2, GNG11, NODAL, STEAP1, TIMP1 (PMID 28056339)
- CD44, FOSL1, GADD45A, HMGA1, MET (PMID 12839939)
- COL1A1, COL3A1, CSF2, IL6, TGFB1 (PMID 11250057)
- DNMT1, EGFL7, MIR126, MIR222 (PMID 32006662)
- CLDN11, MYL7, RAC2 (PMID 37147272)
- GREM1, SERPINE1 (PMID 17975199)
- HMGB1, PARP1 (PMID 20616036)
- NUDT1, OGG1 (PMID 11181447)
- TNF, TNFRSF1A (PMID 16798876)
- ACTA2 (PMID 22573546)
- AKT1 (PMID 17322126)
- CD163 (PMID 38605572)
- CXCL8 (PMID 15952644)
- DUSP6 (PMID 18314537)
- F3 (PMID 15371228)
- ITLN1 (PMID 15777968)
- NLRP3 (PMID 23937860)
- NOS2 (PMID 8579364)
- PDK4 (PMID 20831825)
- PLAUR (PMID 10536123)
- SLC11A2 (PMID 16272461)
- TXN (PMID 24885895)

Asbestos, Crocidolite results in decreased expression of mRNA:
- ACTN1, ADAR, AEBP2, AGAP6, AHCTF1, AHCYL2, AHR, AIRE, ALPP, AMOTL2, ANKFY1, ANKIB1, ANKRD16, ANKRD30B, ANTXR1, AOC4P, AP5M1, ARID4A, ARK2C, ARL16, ASL, ASRGL1, ATM, ATP13A1, ATP2B1, ATRN, BAG3, BEX3, BIRC3, BLZF1, BMS1P1, BRPF1, C21orf58, C2orf69, CABCOCO1, CAPN7, CAST, CATSPER1, CATSPER2, CBLB, CCBE1, CCDC162P, CCDC190, CCL5, CDAN1, CDKN2B, CENATAC, CEP19, CEP85L, CFAP418, CLDN14, CLOCK, IFT38, CMKLR2, COA8, COG1, COL4A5, COL8A2, COPA, CRCP, CRY1, CSF2RA, CTTN, CUEDC1, DAPP1, DDB1, DDX51, DENR, DHX57, DKK3, DMC1, DNAJB14, DRC3, DSTN, DTWD2, DUSP19, DUSP5P1, DUXAP10, DUXAP3, DUXAP9, DYNC1LI2, E4F1, EDN1, EID2B, EPPK1, ERLIN2, ETAA1, EXO5, FAM120A, FAM133CP, FAM43A, FANCD2, FBH1, FHL1, FKBP14, FLRT2, GDPD1, GOLGA6L6, GOLGA8IP, GPX8, GRIPAP1, GRK5, GSK3B, GTSE1, HACD4, HNRNPU, HRK, HSD17B7, HYKK, HYPK, ICA1, IFI44L, IGFBP5, IL10, IL17RD, IL1RAP, INIP, IPCEF1, IRAK3, ITPK1-AS1, ITSN1, JAG2, KAT6A, KCNJ2, KCNQ1OT1, KCTD12, KIFBP, KLF9, KLHL5, LACTB, LGSN, LILRB1, LIME1, LIN52, LINC00114, LINC01018, LINC01567, LRIG1, LRRFIP1, LUC7L3, LYSMD1, MAGT1, MAP4K2, MATN2, MBD4, MCM8, MCMDC2, MED13L, MED6, METTL21A (PMID 29523930)
- MFSD11, MID1, MINDY2, MNT, MRPS25, MSL3, MTF1, MTHFR, MYBL1, N4BP2, N4BP2L2, NAPB, NFKBIZ, NFYC-AS1, NHS, NINL, NLK, NLRP8, NOP56, NPIPA1, NPIPB13, NPIPB3, NPTN, NRDE2, NUAK1, NUP62, OCIAD1, OR1J1, OSGEP, P3H4, PABPC4L, PANK1, PATE2, PAXIP1-DT, PBX3, PCDHB19P, PCLAF, PCMT1, PCNX1, PDCD4-AS1, PDE7A, PDE7B, PDP2, PDXDC2P-NPIPB14P, PGM5-AS1, PHF11, PHKA2, PHLDB2, PIP4K2B, PIP4P2, PKD2, PLA2G2D, PLEKHA1, PLEKHN1, PLIN5, PLXNA1, PNN, PNPT1, POFUT1, PPA2, PPIAL4G, PPM1E, PRAG1, PRXL2A, PTP4A2, QRFPR, RAB3IP, RAD51, RAI1, RASA1, RGPD8, RIC8B, RIMKLB, RNF157, RNPC3, RPGR, RPL7L1, RRM2, SAMD9, SCAF11, SDHAP1, SEMA3E, SETD6, SETX, SH3BGRL3, SLC25A37, SLC25A51, SLC35E1, SLC38A2, SLC71A1, SLC71A3P, SMARCA4, SMCR5, SMURF2P1-LRRC37BP1, SNORD99, SPEN, SPIN4, SPTLC1, SSTR2, STRIP2, STX16, SUGP2, SUGT1, SULT1A1, SYNJ1, SYTL2, TACC2, TAF4B, TAGLN, TCAF2, TCEAL3, TECPR1, TFAP2C, TIAL1, TM4SF1, TMEM17, TMEM191A, TMEM267, TMEM69, TRA2A, TRIM45, TSPAN6, TTF2, U2SURP, UBE2G2, UPF2, UTP23, VARS1, VCL, VHL, VPS41, WDR44, XRCC2, YRDC, YWHAB, ZC3HAV1, ZFHX2, ZFHX3, ZGRF1, ZMIZ1, ZNF14, ZNF286B, ZNF317, ZNF320, ZNF324, ZNF331, ZNF394, ZNF425, ZNF451, ZNF467 (PMID 29523930)
- ZNF471, ZNF483, ZNF486, ZNF532, ZNF669, ZNF682, ZNF69, ZNF738, ZNF763, ZNF827, ZNF93, ZSWIM6 (PMID 29523930)
- ABCC10, ANKEF1, ARHGAP26, ATP6V0E2, BBOF1, C5, C5AR1, C6orf62, CARF, CAVIN3, CENPS, CREBL2, CRYBB2P1, CTC-338M12.4, CYP20A1, DCLK1, DDIT3, DEPTOR, DST, DUS4L, DYNC2H1, DZANK1, EIF5, EPB41L4A, FAM149B1, FAXDC2, FBXO9, GHR, GNAL, GOLGA8N, GPD1L, HEY1, IFT88, KANSL2, LIMCH1, LINC00963, LINC00965, LRRC8D, MAST4, MKKS, MXRA5, MYLK, NAV2, NKX3-1, NME5, NPL, PBX1, PPP1R3C, PRKG2, PRR3, PRSS16, PSPH, RAB27A, RBCK1, SETD4, SLC15A2, SLC1A4, SLC68A1, SNX24, SPATA6, SRD5A3, SULF1, TFRC, TMEM147-AS1, TTC12, UCP2, ZNF204P, ZNF334, ZNF423 (PMID 25351596)
- AKR1C2, BCL2L11, CDH1, COL1A1, COL5A1, CYP4F3, DAPK1, FGG, FN1, GRIN2B, KAT14, LXN, MAP2K6, MYOCD, NRP2, NTRK3, PCDH9, PRSS23, RNASE4, RNF213, SLC40A1, SNAP25, ST8SIA4, STAT4, TM4SF20, VAV3 (PMID 18687144)
- ABCD2, ATL3, BDKRB1, BHLHE41, CCR2, CD36, CD38, CHI3L2, DBT, FST, GPAM, HP, IFIT1, IL12A, IL18, IRF8, OAS2, RNASE2, SELENOP, SLPI, TNFSF10, VCAM1 (PMID 24160326)
- FEZ1, FGFR1, FGFR2, HDAC11, IGF1R, MMP2, PCNA, PLAU, PRKACB, SMAD6, SMAD7 (PMID 23634900)
- CDH2, COL1A2, COL3A1, F11R, KRT19, KRT7, MST1R, PDGFRB, SNAI1, SPARC (PMID 28056339)
- MIR1180, MIR1908, MIR193A, MIR210, MIR28, MIR340, MIR382, MIR409, MIR654 (PMID 32311379)
- CYP24A1, MAP3K7CL, NREP, OXTR, PLCL1, PPL, TMT1A (PMID 20831825)
- CADM1, THBS2 (PMID 37147272)
- ID1, SOCS3 (PMID 25757056)
- MRAS (PMID 29626692)
- PARP1 (PMID 32006662)

Asbestos, Crocidolite affects the expression of mRNA:
- ADCY3, ADORA2B, ADRA2A, ARHGEF11, ARID1A, ARID1B, ASF1A, ATF4, ATF6, ATF7IP, BAX, BCL2L1, BCL3, BIRC7, BNIP3L, BRCA1, C5AR1, CCNE1, CDK7, CNKSR1, CREB5, CRKL, CRTC1, CTCF, CTNNB1, CYB5R4, DAXX, DBNL, DRC4, DUSP2, DUSP22, DUSP6, DUSP8, DUSP9, DYRK1B, EGF, EHF, ELL3, ESRRG, FAF1, FGF2, FHL2, FNIP1, FOXD3, FOXO3, G3BP1, G3BP2, GATA4, GLIS1, GLIS3, GPS1, GPS2, GRAP, GRAP2, GRB2, GRIP1, GRM7, GRM8, HACD3, HIPK3, HMGA1, HRK, IGF1, IL10, IL31RA, IL4I1, ILF3, IQGAP1, IQGAP2, IQGAP3, KAT5, KMT2B, KSR1, LAT, LAX1, LCK, LZTFL1, MAML1, MAML2, MAML3, MAP2K3, MAP3K10, MAP3K11, MAP3K2, MAP3K20, MAP3K5, MAP3K6, MAP3K9, MAP4K1, MAP4K5, MBIP, MED12, MED14, MED17, MED21, MED6, MFN2, MRAS, MRTFB, NAA15, NAA16, NCOA1, NCOA3, NCOA4, NF1, NFKBIA, NOTCH2, NOTCH4, NRIP1, NSD1, NUP62, OMP, OR10A3, OR10A4, OR10C1, OR10H2, OR10K1, OR11A1, OR12D2, OR12D3, OR14J1, OR1A2, OR1C1, OR1D2, OR1E1, OR1E2, OR1F1, OR1F2P, OR1G1, OR1I1, OR1J2, OR1J4, OR1Q1, OR2B2, OR2B3, OR2C1, OR2C3, OR2H1, OR2H2, OR2L13, OR2M4, OR2S2, OR2W1, OR2W3, OR3A1, OR3A2, OR4D1, OR4D2, OR4N4, OR51B2 (PMID 17331233)
- OR51B4, OR51E1, OR51E2, OR51I1, OR51I2, OR51M1, OR52A1, OR52D1, OR5P2, OR5P3, OR5V1, OR6A2, OR6B1, OR6W1P, OR7A10, OR7A17, OR7C1, OR7C2, OR7D2, OR8B2, OR8B8, OR8D1, OR8G1, PARK7, PCYOX1, PHF5A, PIAS1, PIAS2, PIK3CB, PKN1, PLAGL1, PLCE1, PLD1, PPARD, PPARGC1A, PPARGC1B, PRKAA1, PROK2, RAN, RAPGEF6, RASGRP1, RASGRP2, RASGRP4, RASSF1, RB1, RBM14, RGL2, RGS3, RGS4, RNF14, RRAS, RREB1, RSF1, RUNX1, RXRA, S1PR2, SCAP, SEC14L2, SHC1, SHOC2, SLIT2, SMAD2, SMARCC2, SMARCD3, SOS1, SP1, SPRED1, SPRED2, SQSTM1, TAF8, TAS1R1, TAS1R2, TAS2R1, TAS2R13, TAS2R14, TAS2R16, TAS2R3, TAS2R38, TAS2R39, TAS2R4, TAS2R40, TAS2R41, TAS2R45, TAS2R5, TAS2R50, TAS2R7, TAS2R8, TAS2R9, TBX5, TGFB1I1, THRAP3, TMX1, TP53, TP53BP1, TP63, TPM1, TRERF1, TRIB1, TRIB2, TRIB3, XRCC6, ZBTB38 (PMID 17331233)
- ABL2, ADAMTS9, ADM2, AHR, AREG, B3GNT5, BIRC3, BMP2, CAVIN2, CCDC71L, CDH20, CDKN2B, CEBPG, CHAC1, CLDN1, CSGALNACT2, CSRNP1, DDIT3, DDIT4, DKK1, DRAM1, DUSP4, DUSP5, EGR1, EIF1B, F2RL1, FLRT3, FOSB, FOSL1, GDF15, GEM, GK, HAS1, HAS2, HIVEP1, HKDC1, ICAM1, IL33R, INHBA, KLF4, KYNU, LIF, LIMS1, MAFF, MBNL2, MSC, MT2A, MTHFD2, NAMPT, NCOA7, NEDD9, NOCT, NPC1, NR4A1, NR4A2, NR4A3, OLR1, PDE4D, PDE4DIP, PDK4, PHLDA1, PMAIP1, PRR9, RASD1, RASL11A, RELB, RND3, RNF145, SERPINB2, SERPINE2, SIK1, SLC19A2, SLC38A1, SLC3A2, SLC7A1, SLC7A11, SLC7A5, SMTNL2, SPHK1, SPRY2, SPRY4, STARD5, TFPI2, TGIF1, TRIM47, UGCG, UPP1, WTAP, ZC3H12A, ZC3H12C, ZNF697, ZSWIM4 (PMID 25757056)
- AMIGO2, ARFGAP3, DENND5A, EHD1, G0S2, HIVEP2, IFNGR2, IRAK2, ITPRIP, KRTAP21-2, LUZP1, MAP2K1, MRGPRX3, NFKB1, NFKB2, NFKBIZ, NKX3-1, NRG1, PANX1, PID1, PIM3, PLPP3, PRRX1, RIPK2, RNF19B, SLC25A37, SLC7A2, SMIM3, SMOX, SNX9, SOD2, SUSD6, TMPRSS15, TNFAIP2, TNFAIP3, TNFAIP8, TNIP1, TRAF1, UBTD2, UGP2 (PMID 24160326)
- CXCL8, SNAI1, SNAI2, TGFB2 (PMID 28056339)
- TNF (PMID 8473757)

Asbestos, Crocidolite results in decreased methylation of promoter:
- LMTK1, ABR, ANKRD11, ANKRD30A, ANKRD52, ANO1, ARHGEF17, ARHGEF18, ARHGEF4, AURKC, BARX1, BEST1, BEST4, BSX, CAMK4, CDH16, CDH22, CDH3, CDH6, CDH7, CDK18, CDX2, DCLK1, DLX4, DMPK, EMX1, EN2, ERN2, EVX1, EVX2, FARP1, FAT3, FOXD2, FOXE3, FOXG1, FOXI1, FOXI2, FOXK1, FOXL1, FOXN3, FXYD1, FXYD6, GAK, GSC2, GTF2IRD1, HLX, HOXA10, HOXA11, HOXA13, HOXA3, HOXA4, HOXA6, HOXA9, HOXB1, HOXB3, HOXB5, HOXB6, HOXB7, HOXB8, HOXB9, HOXC11, HOXC4, HOXC5, HOXD11, HOXD12, HOXD4, HOXD8, HSF4, IRX6, ISL2, LBX2, LHX2, LHX3, LHX6, LHX8, LMX1A, LTK, MAP3K12, MAP3K6, MCF2L, MKNK2, MYLK3, NFIX, NFKBID, NGEF, NKX6-2, NOTO, ONECUT1, OTP, PCDH15, PCDH8, PCDHA1, PCDHA10, PCDHA11, PCDHA13, PCDHA3, PCDHA5, PCDHA6, PCDHA7, PCDHA8, PCDHAC1, PCDHAC2, PCDHGA10, PCDHGA11, PCDHGA12, PCDHGA3, PCDHGA4, PCDHGA5, PCDHGA6, PCDHGA7, PCDHGA8, PCDHGB2, PCDHGB4, PCDHGB7, PCDHGC4, PLEKHG4B, PLEKHG5, POU2F2, PRKAA2, PRRX2, RIPK3, SATB2, SGK1, TBR1, TBX4, TIAM2, TLX2, TTYH1, TTYH2, TTYH3, UBP1, VAX1, VAX2, VENTX, VRK3, VSX1, VSX2, WNK4, WNT10A, WNT11, WNT5B, WNT7A (PMID 29626692)

Asbestos, Crocidolite results in increased expression of protein:
- ACTB, ACTN4, ALDOA, ANXA2, ANXA5, ANXA7, APP, BGN, C1R, C1S, C3, C4A, C5, C7, CES1, CLSTN1, CLTC, COMP, EDIL3, EEF1A1, EFEMP1, ENO1, FBLN5, FEN1, FGB, FLNA, GAPDH, GPC1, GPNMB, HSPA8, IFNG, IGFBP7, IGLL5, INS-IGF2, ITIH4, LDHA, LMNA, LTBP2, MYH9, MYL12A, MYL6, NUMA1, PKM, PLEC, PPIA, RAN, RPLP1, RPLP2, RPS10-NUDT3, RPS13, RPS19, RPS27A, RPS4X, S100A11, SERPINE1, SFN, SOD2, TGFB1, THBS1, TUBA1B, TUBB, VCP (PMID 29553831)
- CASP8, FOS, IL1B, MYC, PPARG (PMID 23634900)
- CCNE1, CHEK1, EGFR, SPP1, XIAP (PMID 21570478)
- CDH2, SNAI1, SNAI2 (PMID 28056339)
- FOSL2, MMP1, MMP9 (PMID 16966607)
- CSF2, IL6 (PMID 11250057)
- ABCB1 (PMID 18385176)
- ACTA2 (PMID 22573546)
- CDKN1A (PMID 20705543)
- CLDN1 (PMID 25351596)
- CXCL8 (PMID 15952644)
- DNMT1 (PMID 32006662)
- DUSP1 (PMID 17507666)
- DUSP6 (PMID 18314537)
- F3 (PMID 15371228)
- FOSL1 (PMID 12839939)
- HMOX1 (PMID 17365036)
- NLRP3 (PMID 23937860)
- PCNA (PMID 17322126)
- PLAUR (PMID 10536123)
- SLC11A2 (PMID 16272461)
- TNF (PMID 14962975)
- TNFRSF1A (PMID 16798876)
- TP53 (PMID 12676607)
- VIM (PMID 24160326)

Asbestos, Crocidolite results in decreased methylation of gene:
- ELAPOR2, KCNK5, KIF3A, KLHL36, LDHB, LPIN1, MAD1L1, MSRB1, PDE3A, PLCD3, PRDM15, PRKAR1B, PRKG1, RADIL, RHBDL3, RNF217, SBF1, SCAND3, SLC36A4, SLC39A11, SLC6A3, SMTN, TBC1D3C, TBX4, TMPRSS11D, TSPAN3, VWA8, ZNF354A (PMID 29523930)

Asbestos, Crocidolite results in increased methylation of 5' UTR:
- KDM4A, KIFC1, KRTAP4-11, LIN7A, LYG1, MAGI3, MATN1, NDST3, NEUROD2, NFE2L3, NR6A1, NRIP2, NXPH1, OR2B2, OSBPL6, PADI2, POTEE, PPA2, REEP3, RPL23P8, SKIDA1, SLITRK3, TAOK1, TTBK1, VAMP3, ZNF260, ZNRF2P1 (PMID 29523930)

Asbestos, Crocidolite results in increased methylation of gene:
- LAMB4, LAMC1, MAD1L1, MRC2, NR5A2, PCDH9, PDE3A, PDE4B, PTPRN2, RNF157, SLAIN1, SOX2-OT, SPAST, SPRY2, STK32C, TMEM39B, TRIM31, UBE2E3, WDR76, ZNF763 (PMID 29523930)

Asbestos, Crocidolite results in decreased expression of protein:
- BAX, CALB2, CCND1, CDKN2A, EIF4B, HRAS, PTEN, RELA (PMID 21570478)
- INHBA, NFKB2, SPI1, TP53 (PMID 23634900)
- CDH1, TJP1 (PMID 22573546)
- H2AX, PCNA (PMID 38301883)
- ERBB2 (PMID 15626777)
- PARP1 (PMID 32006662)
- TFRC (PMID 25351596)

Asbestos, Crocidolite affects the methylation of 5' UTR:
- KCNJ14, LMNTD1, LRRC36, LRRTM3, MIR548F5, OSCP1, PIWIL2, PSMB8, RAB11FIP2, SNORD83B, SORBS1, STARD13, TCF4, TNXA, TNXB, WHR1, ZBTB8A, ZNF385A, ZNF740 (PMID 29523930)

Asbestos, Crocidolite results in decreased methylation of 5' UTR:
- KLHL42, LNX1, MIR568, MYLK4, NXPE4, PPP1R12B, RDX, RIMS1, ROBO1, SH3BP4, SOX5, TENM4, THSD7B, TMEM182, TNXB, ZC2HC1A (PMID 29523930)

Asbestos, Crocidolite results in increased secretion of protein:
- CSF3, HMGB1, IL18 (PMID 23937860)
- FLT1, KDR, VEGFA (PMID 21762757)
- CXCL8, IL6 (PMID 10022265)
- FGF2, TFPI2 (PMID 28056339)
- H2AX (PMID 38605572)
- IL1B (PMID 18403674)
- MMP7 (PMID 33581214)
- TNF (PMID 16798876)

Asbestos, Crocidolite affects the methylation of gene:
- KCTD19, LMNTD1, MCC, NRXN2, PTPRN2, RBM47, RGS8, RPL3, SARNP, SGCD, STARD13, ZNF385A (PMID 29523930)

Asbestos, Crocidolite results in increased activity of protein:
- CASP3, CASP7 (PMID 19783790)
- CASP8, CASP9 (PMID 22608188)
- AKT1 (PMID 17322126)
- CASP1 (PMID 23937860)
- EGFR (PMID 21762757)
- F3 (PMID 15636197)
- HIF1A (PMID 18385176)
- KLK1 (PMID 10777245)
- TGFB1 (PMID 17975199)

Asbestos, Crocidolite results in decreased phosphorylation of protein:
- ATF2, FOXO1, GSK3B, JUN, MAP2K4, MAPK1, MAPK3, PDPK1, RAF1 (PMID 17191120)

Asbestos, Crocidolite results in increased phosphorylation of protein:
- EGFR, MAPK1, MAPK3 (PMID 16908449)
- MAP2K1, MAP2K2, MAPK14 (PMID 18314537)
- RELA (PMID 38605572)
- SMAD2 (PMID 17975199)
- TP53 (PMID 12676607)

Asbestos, Crocidolite results in decreased methylation of 3' UTR:
- NOD1, NPPB, OS9, PPP2R5C, RELL1, SHANK3, SPAG9 (PMID 29523930)

Asbestos, Crocidolite affects the methylation of exon:
- LRRTM3, OSCP1, PSMB8, TCF4, TNXB, ZBTB8A (PMID 29523930)

Asbestos, Crocidolite results in increased cleavage of protein:
- CASP3, CASP9, PARP1 (PMID 17191120)
- C5 (PMID 10777245)
- CASP1 (PMID 18403674)

Asbestos, Crocidolite results in decreased expression of protein modified form:
- CDK1, PDPK1, RB1, RPS6KB1, TP53 (PMID 21570478)

Asbestos, Crocidolite affects the expression of protein:
- CTNNB1, TP53 (PMID 21570478)
- IL1B, IL6 (PMID 25757056)

Asbestos, Crocidolite results in increased methylation of promoter:
- KLHL9, METTL6, TNFRSF21, UBE2Q2 (PMID 29626692)

Asbestos, Crocidolite affects the localization of protein:
- NFKB1, RELA (PMID 17322126)
- APEX1 (PMID 12023366)

Asbestos, Crocidolite results in increased secretion of protein modified form:
- CASP1, CTSB (PMID 24760326)

Asbestos, Crocidolite results in decreased activity of protein:
- G6PD (PMID 18370412)
- HMGCR (PMID 21257924)

Asbestos, Crocidolite affects the methylation of 3' UTR:
- KCTD4, SENP3 (PMID 29523930)

Asbestos, Crocidolite results in increased expression of protein modified form:
- CASP1 (PMID 23937860)

Asbestos, Crocidolite results in decreased secretion of protein:
- CCL2 (PMID 19041333)

Asbestos, Crocidolite results in increased mutagenesis of gene:
- CD59 (PMID 12361925)

Asbestos, Crocidolite results in decreased expression of protein alternative form:
- CDKN2A (PMID 21570478)

Asbestos, Crocidolite results in decreased expression of mRNA alternative form:
- CXCL8 (PMID 20831825)

Asbestos, Crocidolite binds to protein:
- EGFR (PMID 23672436)

Asbestos, Crocidolite affects the expression of protein modified form:
- JUN (PMID 21570478)

Asbestos, Crocidolite results in increased localization of protein:
- RELA (PMID 21762757)

Asbestos, Crocidolite results in decreased prenylation of protein:
- RHOA (PMID 21257924)

Asbestos, Crocidolite results in increased oxidation of protein:
- TXN (PMID 24885895)

Interactions in context:
- ferric nitrilotriacetate inhibits the reaction [Asbestos, Crocidolite results in increased expression of ABCB1 protein] (PMID 18385176)
- Asbestos, Crocidolite results in decreased expression of and results in decreased phosphorylation of AKT1 protein (PMID 17191120)
- Mevalonic Acid inhibits the reaction [Asbestos, Crocidolite results in increased activity of AKT1 protein] (PMID 17322126)
- Mevalonic Acid inhibits the reaction [Asbestos, Crocidolite results in increased expression of AKT1 mRNA] (PMID 17322126)
- [Asbestos, Crocidolite results in decreased susceptibility to Asbestos, Crocidolite] which results in increased expression of BCL2 protein (PMID 22608188)
- 1,3-dimethylthiourea inhibits the reaction [Asbestos, Crocidolite results in increased cleavage of C5 protein] (PMID 10777245)
- Ascorbic Acid inhibits the reaction [Asbestos, Crocidolite results in increased cleavage of C5 protein] (PMID 10777245)
- Deferoxamine inhibits the reaction [Asbestos, Crocidolite results in increased cleavage of C5 protein] (PMID 10777245)
- Dithionite inhibits the reaction [Asbestos, Crocidolite results in increased cleavage of C5 protein] (PMID 10777245)
- [Egtazic Acid co-treated with Asbestos, Crocidolite] results in increased cleavage of C5 protein (PMID 10777245)
- [Ethylene Glycol co-treated with Asbestos, Crocidolite] results in increased cleavage of C5 protein (PMID 10777245)
- SETD2 protein affects the reaction [Asbestos, Crocidolite results in decreased expression of CADM1 mRNA] (PMID 37147272)
- Acetylcysteine inhibits the reaction [Asbestos, Crocidolite results in increased expression of CASP1 protein modified form] (PMID 24885895)
- CASP1 protein affects the reaction [Asbestos, Crocidolite results in increased secretion of IL1B protein] (PMID 18403674)
- NLRP3 protein affects the reaction [Asbestos, Crocidolite results in increased cleavage of CASP1 protein] (PMID 18403674)
- Y 27632 inhibits the reaction [Asbestos, Crocidolite results in increased secretion of CASP1 protein modified form] (PMID 24760326)
- Asbestos, Crocidolite inhibits the reaction [Asbestos, Crocidolite results in increased activity of CASP3 protein] (PMID 22608188)
- Asbestos, Crocidolite inhibits the reaction [Asbestos, Crocidolite results in increased activity of CASP8 protein] (PMID 22608188)
- Asbestos, Crocidolite inhibits the reaction [Asbestos, Crocidolite results in increased activity of CASP9 protein] (PMID 22608188)
- CAT protein inhibits the reaction [Asbestos, Crocidolite results in increased mutagenesis of CD59 gene] (PMID 12361925)
- CAT protein inhibits the reaction [Asbestos, Crocidolite results in increased phosphorylation of EGFR protein] (PMID 16908449)
- CAT protein inhibits the reaction [Asbestos, Crocidolite results in increased phosphorylation of MAPK1 protein] (PMID 16908449)
- CAT protein inhibits the reaction [Asbestos, Crocidolite results in increased phosphorylation of MAPK3 protein] (PMID 16908449)
- FOSL1 protein promotes the reaction [Asbestos, Crocidolite results in increased expression of CD44 mRNA] (PMID 12839939)
- Dimethyl Sulfoxide inhibits the reaction [Asbestos, Crocidolite results in increased mutagenesis of CD59 gene] (PMID 12361925, 15033018)
- 2-(2-amino-3-methoxyphenyl)-4H-1-benzopyran-4-one inhibits the reaction [Asbestos, Crocidolite results in decreased expression of CDH1 protein] (PMID 22573546)
- Asbestos, Crocidolite promotes the reaction [CEBPB protein binds to CXCL8 promoter] (PMID 8969274)
- Asbestos, Crocidolite promotes the reaction [CEBPB protein binds to IL6 promoter] (PMID 9378980)
- tetramethylthiourea inhibits the reaction [Asbestos, Crocidolite promotes the reaction [CEBPB protein binds to IL6 promoter]] (PMID 9378980)
- Asbestos, Crocidolite results in increased activity of and results in increased phosphorylation of CHUK protein (PMID 17322126)
- Mevalonic Acid inhibits the reaction [Asbestos, Crocidolite results in increased activity of and results in increased phosphorylation of CHUK protein] (PMID 17322126)
- SETD2 protein affects the reaction [Asbestos, Crocidolite results in increased expression of CLDN11 mRNA] (PMID 37147272)
- Interleukin 1 Receptor Antagonist Protein inhibits the reaction [Asbestos, Crocidolite results in increased secretion of CSF3 protein] (PMID 23937860)
- Asbestos, Crocidolite results in increased phosphorylation of and affects the localization of CTNNB1 protein (PMID 24160326)
- TNF protein promotes the reaction [Asbestos, Crocidolite affects the localization of CTNNB1 protein] (PMID 24160326)
- Y 27632 inhibits the reaction [Asbestos, Crocidolite results in increased secretion of CTSB protein modified form] (PMID 24760326)
- 1,2-Dipalmitoylphosphatidylcholine inhibits the reaction [Asbestos, Crocidolite results in increased secretion of CXCL8 protein] (PMID 19041333)
- 1,3-dimethylthiourea inhibits the reaction [Asbestos, Crocidolite results in increased secretion of CXCL8 protein] (PMID 10022265, 8969274)
- 2-(2-amino-3-methoxyphenyl)-4H-1-benzopyran-4-one inhibits the reaction [Asbestos, Crocidolite results in increased expression of CXCL8 mRNA] (PMID 15952644)
- 2-(2-amino-3-methoxyphenyl)-4H-1-benzopyran-4-one inhibits the reaction [Asbestos, Crocidolite results in increased expression of CXCL8 protein] (PMID 15952644)
- Acetylcysteine inhibits the reaction [Asbestos, Crocidolite results in increased secretion of CXCL8 protein] (PMID 10022265)
- Asbestos, Crocidolite promotes the reaction [NFKB1 protein binds to CXCL8 promoter] (PMID 8969274)
- Asbestos, Crocidolite promotes the reaction [RELA protein binds to CXCL8 promoter] (PMID 8969274)
